Organism: Pseudomonas aeruginosa PAO1
Location: Extracellular
General function: protein secretion by the type III secretion system, pathogenesis, protein transport, protein secretion by the type III secretion system
Specific function: protein transporter activity

Protein: type III export protein PscF (pscF, PA1719)